RHEA:24316: copalyl diphosphate synthase

Enzyme classification: EC 5.5.1.12, copalyl diphosphate synthase
Equation: (2E,6E,10E)-geranylgeranyl diphosphate = (+)-copalyl diphosphate
Left side:
- (2E,6E,10E)-geranylgeranyl diphosphate [2-trans,6-trans,10-trans-geranylgeranyl diphosphate(3−)]: CHEBI:58756; formula C20H33O7P2, charge -3; SMILES CC(C)=CCC/C(C)=C/CC/C(C)=C/CC/C(C)=C/COP(=O)([O-])OP(=O)([O-])[O-]
Right side:
- (+)-copalyl diphosphate [5α,9α,10β-labda-8(20),13-dien-15-yl diphosphate(3−)]: CHEBI:58635; formula C20H33O7P2, charge -3; SMILES C=C1CC[C@H]2C(C)(C)CCC[C@]2(C)[C@H]1CC/C(C)=C/COP(=O)([O-])OP(=O)([O-])[O-]
Reaction SMILES (left to right): CC(C)=CCC/C(C)=C/CC/C(C)=C/CC/C(C)=C/COP(=O)([O-])OP(=O)([O-])[O-]>>[H][C@@]12CCC(=C)[C@H](CC/C(C)=C/COP(=O)([O-])OP(=O)([O-])[O-])[C@@]1(C)CCCC2(C)C
Status: approved, chemically balanced.
Gene Ontology function: GO:0050559 copalyl diphosphate synthase activity
Cross-references: MetaCyc RXN-4861; KEGG R06298

Enzymes curated in Swiss-Prot (23 proteins, 16 organisms):
- Abies balsamea (Balsam fir) (Pinus balsamea): LAS, Bifunctional abietadiene synthase, chloroplastic (H8ZM70; experimental; PMID:22337889); TPS-ISO, Bifunctional isopimaradiene synthase, chloroplastic (H8ZM71; experimental; PMID:22337889)
- Abies grandis (Grand fir) (Pinus grandis): AS, Bifunctional abietadiene synthase, chloroplastic (Q38710; experimental; PMID:10814381, PMID:11112547)
- Diaporthe amygdali (Fusicoccum amygdali): PaDC1, Phyllocladan-16-alpha-ol synthase (B2DBF0; experimental; PMID:18391465); PaDC2, Copalyl diphosphate synthase (B2DBF1; experimental; PMID:18391465)
- Isodon rubescens (Rabdosia rubescens): CPS2, Copalyl diphosphate synthase 2, chloroplastic (A0A1X9IRP7; physiological direction left-to-right; experimental; PMID:28381502); CPS1, Copalyl diphosphate synthase 1, chloroplastic (A0A1X9IRQ7; physiological direction left-to-right; experimental; PMID:28381502, PMID:28445526)
- Marrubium vulgare (White horehound): CPS3, (+)-copalyl diphosphate synthase 3, chloroplastic (A0A075FA51; physiological direction left-to-right; experimental; PMID:24990389)
- Picea abies (Norway spruce) (Picea excelsa): TPS-LAS, Bifunctional levopimaradiene synthase, chloroplastic (Q675L4); TPS-ISO, Bifunctional isopimaradiene synthase, chloroplastic (Q675L5; experimental; PMID:15310829)
- Pinus banksiana (Jack pine) (Pinus divaricata): TPS-LAS1, Bifunctional levopimaradiene synthase, chloroplastic (M4HXU6; experimental; PMID:23370714)
- Pinus contorta (Shore pine) (Lodgepole pine): TPS-LAS1, Bifunctional levopimaradiene synthase, chloroplastic (M4HY05; experimental; PMID:23370714); TPS-LAS2, Bifunctional levopimaradiene synthase, chloroplastic (M4HYC6; experimental; PMID:23370714)
- Pinus taeda (Loblolly pine): LPS, Bifunctional levopimaradiene synthase, chloroplastic (Q50EK2; experimental; PMID:16497345)
- Salvia miltiorrhiza (Chinese sage): CPS1, Copalyl diphosphate synthase CPS1, chloroplastic (B8PQ84; physiological direction left-to-right; experimental; PMID:19905026)
- Selaginella moellendorffii (Gemmiferous spikemoss) (Kungiselaginella moellendorffii): MDS, Bifunctional diterpene synthase, chloroplastic (G9MAN7; experimental; PMID:22027823); CPS1, Copalyl diphosphate synthase 1 (J9QS23; experimental; PMID:22908266); CPS2, Copalyl diphosphate synthase 2 (J9R388; experimental; PMID:22908266)
- Talaromyces verruculosus (Penicillium verruculosum): PvCPS, Copalyl diphosphate synthase (A0A348FUE1; physiological direction left-to-right; experimental; PMID:28869716, PMID:31978464)
- Ginkgo biloba (Ginkgo) (Maidenhair tree): LPS, Bifunctional levopimaradiene synthase, chloroplastic (Q947C4)
- Isodon japonicus (Scutellaria japonica): CPS2, Copalyl diphosphate synthase 2, chloroplastic (A0A5P8DHZ6; physiological direction left-to-right; by similarity)
- Streptomyces anulatus (Streptomyces chrysomallus): rmnB, Copalyl diphosphate synthase (A0A0H5BB17; by similarity)
- Streptomyces cyslabdanicus: cldB, Copalyl diphosphate synthase (A0A0H5BB10; curator inference; PMID:26814669)

Literature: PMID:22337889, PMID:22027823, PMID:23370714, PMID:11552804, PMID:16497345, PMID:22908266, PMID:15310829, PMID:18391465, PMID:11827528, PMID:11805316, PMID:12059223
